Reaction: 3-Acetylpyridine adenine dinucleotide phosphate + D-Isocitrate <-> H+ + CO2 + 2-Oxoglutarate + Reduced 3-acetylpyridine adenine dinucleotide phosphate (SABIO-RK)

Rattus norvegicus: isocitrate dehydrogenase (NADP+) (EC 1.1.1.42), Idh1 (P41562). Source: Purification and comparative properties of isoenzymes of nicotinamide-adenine dinucleotide phosphate-isocitrate dehydrogenase from rat heart and liver (PMID 4144230).
  3-Acetylpyridine adenine dinucleotide phosphate + D-Isocitrate => H+ + CO2 + Reduced 3-acetylpyridine adenine dinucleotide phosphate + 2-Oxoglutarate; tissue liver; cofactor Mn2+; rate law Michaelis-Menten; pH 7.5, 25 °C; concentration(Mn2+) 1.61e-07 M, Km(3-Acetylpyridine adenine dinucleotide phosphate) 0.0002 M
Rattus norvegicus: isocitrate dehydrogenase (NADP+) (EC 1.1.1.42), Idh2 (P56574). Source: Purification and comparative properties of isoenzymes of nicotinamide-adenine dinucleotide phosphate-isocitrate dehydrogenase from rat heart and liver (PMID 4144230).
  D-Isocitrate + 3-Acetylpyridine adenine dinucleotide phosphate => 2-Oxoglutarate + H+ + Reduced 3-acetylpyridine adenine dinucleotide phosphate + CO2; tissue heart; cofactor Mn2+; rate law Michaelis-Menten; pH 7.5, 25 °C; concentration(Mn2+) 0.000161 M, Km(3-Acetylpyridine adenine dinucleotide phosphate) 8.3e-05 M